Pathway figure: Tumor Angiogenesis
Paper: Tumor Angiogenesis. Robert S. Kerbel. N Engl J Med. ;358(19):2039-2049. PMC4542009, F1
Automatic matches of the figure's words to Homo sapiens gene names (unchecked): VHL, SRC, EGFR, ERBB2, PIGF, NRP1, NRP2

Caption: The major mediator of tumor angiogenesis is vascular endothelial growth factor A (VEGF-A, also called VEGF), specifically the circulating isoforms of VEGF — VEGF121 and VEGF165. These isoforms signal through VEGF receptor 2 (VEGFR-2), the major VEGF signaling receptor that mediates sprouting angiogenesis (called kinase-insert domain–containing receptor [KDR] in humans and fetal liver kinase 1 [flk-1] in mice). The role of VEGFR-1 in sprouting angiogenesis is much less clear. VEGF is expressed in most types of human cancer, and increased expression in tumors is often associated with a less favorable prognosis. Induction of or an increase in VEGF expression in tumors can be caused by numerous environmental (epigenetic) factors such as hypoxia, low pH, inflammatory cytokines (e.g., interleukin-6), growth factors (e.g., basic fibroblast growth factor), sex hormones (both androgens and estrogens), and chemokines (e.g., stromal-cell–derived factor 1). Other causes include genetic inductive changes such as activation of numerous different oncogenes or loss or mutational inactivation of a variety of tumor-suppressor genes. The binding of VEGF to VEGFR-2 leads to a cascade of different signaling pathways, two examples of which are shown, resulting in the up-regulation of genes involved in mediating the proliferation and migration of endothelial cells and promoting their survival and vascular permeability. For example, the binding of VEGF to VEGFR-2 leads to dimerization of the receptor, followed by intracellular activation of the PLCγ–PKC–Raf kinase–MEK–mitogen-activated protein kinase (MAPK) pathway and subsequent initiation of DNA synthesis and cell growth, whereas activation of the phosphatidylinositol 3′–kinase (PI3K)–Akt pathway leads to increased endothelial-cell survival. Activation of src can lead to actin cytoskeleton changes and induction of cell migration. VEGF receptors are located on the endothelial-cell surface; however, intracellular (“intracrine”)–signaling VEGF receptors (VEGFR-2) may be present as well, and they are involved in promoting the survival of endothelial cells. The detailed structure of the intracellular VEGFR-2 in endothelial cells is not yet known, but it is shown as the full-length receptor that is normally bound to the cell surface. Binding of VEGF-C to VEGFR-3 mediates lymphangiogenesis. VEGF165 can bind to neuropilin (NRP) receptors, which can act as coreceptors with VEGFR-2 (horizontal arrow) to regulate angiogenesis. EGFR denotes epidermal growth factor receptor, flt-1 fms-like tyrosine kinase 1, PlGF placental growth factor, PTEN phosphatase and tensin homologue, S–S disulfide bond, and VHL von Hippel–Lindau.
